(+)-neomenthol dehydrogenase
KEGG ortholog K15095
EC: 1.1.1.208

[Reactions catalysed]
- (+)-Neomenthol + NADP+ <=> (-)-Menthone + NADPH + H+ (R02548)

[Pathways]
- Monoterpenoid biosynthesis (map00902)
- Biosynthesis of secondary metabolites (map01110)

[Functional classification]
- Enzymes > 1. Oxidoreductases > 1.1  Acting on the CH-OH group of donors > 1.1.1  With NAD+ or NADP+ as acceptor > 1.1.1.208  (+)-neomenthol dehydrogenase

[Genes in model organisms]
- Arabidopsis thaliana (thale cress): SDR2, SDR1
- Oryza sativa japonica (Japanese rice): 4330113, 4336492, 4336494, 4336495, 4336497, 4344332, 9271852

[Cross-references]
- GO: 0047501

[References]
- Choi HW et al. A role for a menthone reductase in resistance against microbial pathogens in plants. Plant Physiol 148:383-401 (2008) doi:10.1104/pp.108.119461
